ZC3H8: innate immunity interactions
Curated in InnateDB. Organism: Homo sapiens.

ZC3H3 interacts with ZC3H8 (physical association). anti tag coimmunoprecipitation, epithelial cell, embryonic kidney cell line, PMID 26186194
ZC3H8 interacts with C8orf33 (physical association). anti tag coimmunoprecipitation, epithelial cell, embryonic kidney cell line, PMID 26186194
ZC3H8 interacts with LARP7 (physical association). anti tag coimmunoprecipitation, epithelial cell, embryonic kidney cell line, PMID 26186194
ZC3H8 interacts with RPL26L1 (physical association). anti tag coimmunoprecipitation, epithelial cell, embryonic kidney cell line, PMID 26186194
ZC3H8 interacts with SF3B2 (physical association). anti tag coimmunoprecipitation, epithelial cell, embryonic kidney cell line, PMID 26186194
ZC3H8 interacts with THUMPD1 (physical association). anti tag coimmunoprecipitation, epithelial cell, embryonic kidney cell line, PMID 26186194
ZC3H8 interacts with TUBA8 (physical association). anti tag coimmunoprecipitation, epithelial cell, embryonic kidney cell line, PMID 26186194
ZC3H8 interacts with ZCRB1 (physical association). anti tag coimmunoprecipitation, epithelial cell, embryonic kidney cell line, PMID 26186194